Regulated entity: hsa-miR-122-5p
Type: microRNA
Organism: Homo sapiens
Identifier: URS00003380CC_9606

Curated causal relations that act on it:
sphingosine 1-phosphate (small molecule) down-regulates the activity of hsa-miR-122-5p (microRNA) (indirect).
  Evidence (PMID 25965999; Homo sapiens, Hep-G2 cell): S1P treatment also significantly decreased miR-122 level

lysophosphatidic acid (small molecule) down-regulates the activity of hsa-miR-122-5p (microRNA) by chemical activation (indirect).
  Evidence (PMID 25965999; Homo sapiens, Hep-G2 cell): We found that treatment of HepG2 cells with LPA (12 h) moderately reduced miR-122 levels

GNA12 (Guanine nucleotide-binding protein subunit alpha-12) represses the expression of hsa-miR-122-5p (microRNA) by post transcriptional regulation (indirect).
  Evidence (PMID 25965999; Homo sapiens, Hep-G2 cell): Our data indicates that Gα12 overexpressed in liver cancer mostly greatly dysregulates the expression of miR-122.